MNXR96801: CMP-Sia Golgi transport via CMP antiport

Reaction: CMP (MNXM1103302) [side 1] + CMP-N-acetyl-beta-neuraminate (MNXM1103953) [side 2] = CMP (MNXM1103302) [side 2] + CMP-N-acetyl-beta-neuraminate (MNXM1103953) [side 1]
Mass and charge balanced. Transport between compartments.
Compounds:
- CMP (MNXM1103302; chebi:60377), C9H12N3O8P, charge -2, SMILES NC1=NC(=O)N([C@@H]2O[C@H](COP(=O)([O-])[O-])[C@@H](O)[C@H]2O)C=C1
- CMP-N-acetyl-beta-neuraminate (MNXM1103953; chebi:57812), C20H29N4O16P, charge -2, SMILES CC(=O)N[C@H]1[C@H]([C@H](O)[C@H](O)CO)O[C@](OP(=O)([O-])OC[C@H]2O[C@@H](N3C=CC(N)=NC3=O)[C@H](O)[C@@H]2O)(C(=O)[O-])C[C@@H]1O

The same reaction in each source database:
- BiGG CMPACNAtg (CMP-Sia Golgi transport via CMP antiport): CMP C9H12N3O8P [cytosol] + CMP-N-acetylneuraminate [Golgi] = CMP-N-acetylneuraminate [cytosol] + CMP C9H12N3O8P [Golgi]
- Rhea 67724: CMP-N-acetyl-beta-neuraminate(in) + CMP(out) = CMP-N-acetyl-beta-neuraminate(out) + CMP(in)
- VMH CMPACNAtg: CMP [Golgi] + CMP-N-acetyl-beta-neuraminate(2-) [cytosol] => CMP [cytosol] + CMP-N-acetyl-beta-neuraminate(2-) [Golgi]
